1-propanol + NAD(+) = propanal + NADH + H(+)
Rhea reaction RHEA:50704

Left side:
- 1-propanol [propan-1-ol]: CHEBI:28831; formula C3H8O, charge 0; SMILES CCCO
- NAD(+) [NAD(1−)]: CHEBI:57540; formula C21H26N7O14P2, charge -1; SMILES NC(=O)c1ccc[n+]([C@@H]2O[C@H](COP(=O)([O-])OP(=O)([O-])OC[C@H]3O[C@@H](n4cnc5c(N)ncnc54)[C@H](O)[C@@H]3O)[C@@H](O)[C@H]2O)c1
Right side:
- propanal: CHEBI:17153; formula C3H6O, charge 0; SMILES CCC=O
- NADH [NADH(2−)]: CHEBI:57945; formula C21H27N7O14P2, charge -2; SMILES NC(=O)C1=CN([C@@H]2O[C@H](COP(=O)([O-])OP(=O)([O-])OC[C@H]3O[C@@H](n4cnc5c(N)ncnc54)[C@H](O)[C@@H]3O)[C@@H](O)[C@H]2O)C=CC1
- H(+) [hydron]: CHEBI:15378; formula H, charge 1; SMILES [H+]
Reaction SMILES (left to right): CCCO.NC(=O)C1=CC=C[N+]([C@@H]2O[C@H](COP(=O)([O-])OP(=O)([O-])OC[C@H]3O[C@@H](N4C=NC5=C4N=CN=C5N)[C@H](O)[C@@H]3O)[C@@H](O)[C@H]2O)=C1>>[H]C(=O)CC.NC(=O)C1=CN([C@@H]2O[C@H](COP(=O)([O-])OP(=O)([O-])OC[C@H]3O[C@@H](N4C=NC5=C4N=CN=C5N)[C@H](O)[C@@H]3O)[C@@H](O)[C@H]2O)C=CC1.[H+]
Status: approved, chemically balanced.
Gene Ontology function: GO:0004022 alcohol dehydrogenase (NAD+) activity
Cross-references: KEGG R02377; MetaCyc RXN-13198
Specific form of: a primary alcohol + NAD(+) = an aldehyde + NADH + H(+) (RHEA:10736)

Enzymes curated in Swiss-Prot (10 proteins, 9 organisms):
- Homo sapiens (Human): ADH1B, Alcohol dehydrogenase 1B (P00325; physiological direction left-to-right; experimental; PMID:3676282); ADH1A, Alcohol dehydrogenase 1A (P07327; physiological direction left-to-right; by similarity)
- Macaca mulatta (Rhesus macaque): ADH1A, Alcohol dehydrogenase 1A (P28469; physiological direction left-to-right; experimental; PMID:1618764)
- Moraxella sp. (strain TAE123): adh, Alcohol dehydrogenase (Q8GIX7; physiological direction left-to-right; experimental; PMID:9660191)
- Saccharomyces cerevisiae (strain ATCC 204508 / S288c) (Baker's yeast): ADH1, Alcohol dehydrogenase 1 (P00330; physiological direction left-to-right; experimental; PMID:170911, PMID:3546317, PMID:4352908)
- Salmonella typhimurium (strain LT2 / SGSC1412 / ATCC 700720): pduQ, 1-propanol dehydrogenase PduQ (Q9XDN0; physiological direction left-to-right and right-to-left; experimental; PMID:23077559)
- Citrobacter freundii: pduQ, 1-propanol dehydrogenase PduQ (B1VB76; physiological direction left-to-right and right-to-left; by similarity)
- Pan troglodytes (Chimpanzee): ADH1B, Alcohol dehydrogenase 1B (Q5R1W2; physiological direction left-to-right; by similarity)
- Papio hamadryas (Hamadryas baboon): ADH1B, Alcohol dehydrogenase 1B (P14139; physiological direction left-to-right; by similarity)
- Pongo abelii (Sumatran orangutan) (Pongo pygmaeus abelii): ADH1A, Alcohol dehydrogenase 1A (Q5RBP7; physiological direction left-to-right; by similarity)

Literature: PMID:9660191, PMID:18937343
